Trim16: innate immunity interactions
Curated in InnateDB. Organism: Mus musculus.

- Stat4 interacts with Trim16 (transcriptional regulation; Trim16 dna). chromatin immunoprecipitation array, CD4-positive helper T cell, PMID 19710469